DPM2-PIGA-PIGC-PIGH-PIGP-PIGQ-PIGY (Dolichol phosphate-mannose biosynthesis regulatory protein, O94777, P37287, P57054, Q14442, Q3MUY2, Q92535, Q9BRB3), Homo sapiens
============================================================

Lipid metabolism enzyme curated in SwissLipids (SLC:000000035). Curated reactions: 1.

1. UDP-N-acetyl-alpha-D-glucosamine + 1,2-diacyl-sn-glycero-3-phospho-1D-myo-inositol => H+ + UDP + a 6-(N-acetyl-alpha-D-glucosaminyl)-1-phosphatidyl-1D-myo-inositol (RHEA:14790)